UMP biosynthesis via de novo pathway in Pseudomonas putida (strain ATCC 700007 / DSM 6899 / JCM 31910 / BCRC 17059 / LMG 24140 / F1)

Class: Pyrimidine metabolism

Sub-pathway: (S)-dihydroorotate from bicarbonate
Step 2 of 3: Aspartate carbamoyltransferase catalytic subunit, gene pyrB (Pput_4872), UniProt A5WA32, EC 2.1.3.2
  carbamoyl phosphate + L-aspartate = N-carbamoyl-L-aspartate + phosphate + H(+) [RHEA:20013]
  Evidence for the pathway: by sequence model
Step 3 of 3: Dihydroorotase, gene pyrC (Pput_1127), UniProt A5VZH8, EC 3.5.2.3
  (S)-dihydroorotate + H2O = N-carbamoyl-L-aspartate + H(+) [RHEA:24296]
  Cofactors: Zn(2+)
  Function: Catalyzes the reversible cyclization of carbamoyl aspartate to dihydroorotate.
  Evidence for the pathway: by sequence model

Sub-pathway: UMP from orotate
Step 1 of 2: Orotate phosphoribosyltransferase, gene pyrE (Pput_5199), UniProt A5WB07, EC 2.4.2.10
  orotidine 5'-phosphate + diphosphate = orotate + 5-phospho-alpha-D-ribose 1-diphosphate [RHEA:10380]
  Cofactors: Mg(2+)
  Evidence for the pathway: by sequence model
Step 2 of 2: Orotidine 5'-phosphate decarboxylase, gene pyrF (Pput_3896), UniProt A5W7B0, EC 4.1.1.23
  orotidine 5'-phosphate + H(+) = UMP + CO2 [RHEA:11596]
  Function: Catalyzes the decarboxylation of orotidine 5'-monophosphate (OMP) to uridine 5'-monophosphate (UMP).
  Evidence for the pathway: by sequence model
